MNXR187690: protopine 6-monooxygenase

Reaction: protopine + Reduced flavin + O2 = Flavin + H2O
Not balanced or not checked.
Compounds:
- protopine (MNXM3345; chebi:16415), C20H19NO5, charge 0, SMILES CN1CCC2=C(C=C3OCOC3=C2)C(=O)CC2=C(C1)C1=C(C=C2)OCO1
- Reduced flavin (MNXM728242; seedM:cpd21035), C12H11N4O2*, charge 0, SMILES [*]N1C2=CC(C)=C(C)C=C2NC2C(=O)NC(=O)N=C21
- O2 (MNXM735438; chebi:15379), O2, charge 0, SMILES O=O
- Flavin (MNXM729101; seedM:cpd11630), C12H9N4O2*, charge 0, SMILES [*]N1C2=CC(C)=C(C)C=C2N=C2C(=O)NC(=O)N=C21
- H2O (WATER; mnx:WATER), H2O, charge 0, SMILES [H]O[H]
EC numbers: 1.14.14.98 (protopine 6-monooxygenase)

The same reaction in each source database:
- ModelSEED rxn47885: O2 + Protopine + Reduced flavin = H2O + Flavin
